A KEGG ortholog group

This ortholog is small nucleolar RNA SNORD72.
KEGG ortholog K27181
Symbol: SNORD72

[Genes in model organisms]
Homo sapiens (human): SNORD72
Mus musculus (house mouse): Snord72
Arabidopsis thaliana (thale cress): AT5G09000
Rattus norvegicus (rat): Snord72
